Organism: Methanococcus maripaludis (strain C5 / ATCC BAA-1333)

Member: 5'-deoxyadenosine deaminase, gene dadD (MmarC5_0086), UniProt A4FW32, EC 3.5.4.41, 3.5.4.31, 3.5.4.4, 3.5.4.28
  5'-deoxyadenosine + H2O + H(+) => 5'-deoxyinosine + NH4(+) [RHEA:42892]
  S-adenosyl-L-homocysteine + H2O + H(+) => S-inosyl-L-homocysteine + NH4(+) [RHEA:20716]
  S-methyl-5'-thioadenosine + H2O + H(+) => S-methyl-5'-thioinosine + NH4(+) [RHEA:25025]
  adenosine + H2O + H(+) => inosine + NH4(+) [RHEA:24408]
  Cofactors: Zn(2+)
  Evidence for the pathway: by sequence model

Sub-pathway: S-adenosyl-L-methionine from L-methionine
Step 1 of 1: S-adenosylmethionine synthase, gene mat (MmarC5_1768), UniProt A4G0T1, EC 2.5.1.6
  L-methionine + ATP + H2O = S-adenosyl-L-methionine + phosphate + diphosphate [RHEA:21080]
  Cofactors: Mg(2+)
  Function: Catalyzes the formation of S-adenosylmethionine from methionine and ATP.
  Evidence for the pathway: by sequence model

Pathway: S-adenosyl-L-methionine biosynthesis (amino-acid biosynthesis) in Methanococcus maripaludis (strain C5 / ATCC BAA-1333).
